# CDC14A
Type: protein
Organism: Homo sapiens
Identifier: Q9UNH5
Protein name: Dual specificity protein phosphatase CDC14A

Targets:
CDC14A up-regulates the activity of IREB2 by dephosphorylation at Ser157. PMID 18574241
CDC14A stabilizes WEE1 by dephosphorylation at Ser123, Ser139. PMID 23051732
CDC14A down-regulates the activity of CDC25A by dephosphorylation (indirect). PMID 20956543
CDC14A down-regulates the activity of CDC25B by dephosphorylation. PMID 20956543
CDC14A destabilizes KMT5A by dephosphorylation at Ser100. PMID 20966048
CDC14A destabilizes MAPK6 by dephosphorylation at Ser705, Ser688, Ser684, Thr698. PMID 20236090
CDC14A down-regulates MAPK6 by dephosphorylation at Thr698, Ser705, Ser684, Ser688. PMID 20236090
CDC14A down-regulates the activity of SPAG5 by dephosphorylation. PMID 27325694
CDC14A down-regulates the activity of TP53 by dephosphorylation at Ser315. PMID 10644693
CDC14A acts, with unknown effect, on SIRT2 by dephosphorylation at Ser368. PMID 17488717